SBML model, repository sybila/biodivine-boolean-models: source.multivalued (part 3 of 3)

This logical model encompasses the core model (adapted from Chen et al., 2004), the morphogenesis checkpoint (MCP) module (adapted from Ciliberto et al., 2003), and a revised version of the network controlling mitotic exit (exit module, adapted from Queralt et al., 2006).
The coupling has been done as described in (Fauré et al., in preparation)
The resulting model preserve the dynamical properties of the original modules, while enabling the simulation of perturbations involving components that belong to several modules.
----------------------------------------
Cell viability rule in terms of sequence of events, as in the core model: firing of the origins of replication (ORI goes up), spindle alignment (SPN goes up), separase activation (or inhibition of the securin, Pds1 goes down), division (MITOSIS goes up to level 2) after the formation of a bud (BUD must have reached value 1, although it goes down afterwards before cell division), and origin relicensing (ORI goes down).
Cell cycle phases: G0/G1: low Clb5 and Clb2 activity (either =0 or sequestered by Sic1 / Cdc6) S/G2: high Clb5 activity (i.e. not sequestered by the CKI), low Clb2. M: high Clb2 activity prophase / metaphase: low Esp1 activity (high Pds1) anaphase / telophase: high Esp1 activity (low Pds1) (*) (*) In the exit module, overexpressed Esp1 (Esp1=2) can overcome Pds1 inhibition.

 2 or Cln3 = 1 and Bck2 >= 1 and Cln2 = 0 and Swi5 = 0 and Sic1 = 0 and Cdc6 = 0 and Clb5 <= 1 and Clb2 <= 1 or Cln3 = 1 and Bck2 >= 1 and Cln2 = 0 and Swi5 = 0 and Sic1 = 0 and Cdc6 = 0 and Clb5 <= 1 and Clb2 >= 2 and Net1 <= 2 and Cdc14 = 3 or Cln3 = 1 and Bck2 >= 1 and Cln2 = 0 and Swi5 = 0 and Sic1 = 0 and Cdc6 = 0 and Clb5 >= 2 and Net1 <= 2 and Cdc14 = 3 or Cln3 = 1 and Bck2 >= 1 and Cln2 = 0 and Swi5 = 0 and Sic1 = 0 and Cdc6 = 1 and Clb5 <= 1 and Clb2 <= 1 or Cln3 = 1 and Bck2 >= 1 and Cln2 = 0 and Swi5 = 0 and Sic1 = 0 and Cdc6 = 1 and Clb5 <= 1 and Clb2 >= 2 and Net1 = 0 and Cdc14 >= 1 or Cln3 = 1 and Bck2 >= 1 and Cln2 = 0 and Swi5 = 0 and Sic1 = 0 and Cdc6 = 1 and Clb5 <= 1 and Clb2 >= 2 and Net1 >= 1 and Net1 <= 2 and Cdc14 >= 2 or Cln3 = 1 and Bck2 >= 1 and Cln2 = 0 and Swi5 = 0 and Sic1 = 0 and Cdc6 = 1 and Clb5 >= 2 and Net1 <= 2 and Cdc14 = 3 or Cln3 = 1 and Bck2 >= 1 and Cln2 = 0 and Swi5 = 0 and Sic1 = 1 and Clb5 <= 1 and Clb2 <= 1 or Cln3 = 1 and Bck2 >= 1 and Cln2 = 0 and Swi5 = 0 and Sic1 = 1 and Clb5 <= 1 and Clb2 >= 2 and Net1 = 0 and Cdc14 >= 1 or Cln3 = 1 and Bck2 >= 1 and Cln2 = 0 and Swi5 = 0 and Sic1 = 1 and Clb5 <= 1 and Clb2 >= 2 and Net1 >= 1 and Net1 <= 2 and Cdc14 >= 2 or Cln3 = 1 and Bck2 >= 1 and Cln2 = 0 and Swi5 = 0 and Sic1 = 1 and Clb5 >= 2 and Net1 = 0 and Cdc14 >= 1 or Cln3 = 1 and Bck2 >= 1 and Cln2 = 0 and Swi5 = 0 and Sic1 = 1 and Clb5 >= 2 and Net1 >= 1 and Net1 <= 2 and Cdc14 >= 2 or Cln3 = 1 and Bck2 >= 1 and Cln2 = 0 and Swi5 = 1 and Sic1 = 0 and Cdc6 = 0 and Clb5 <= 1 and Clb2 <= 1 or Cln3 = 1 and Bck2 >= 1 and Cln2 = 0 and Swi5 = 1 and Sic1 = 0 and Cdc6 = 0 and Clb5 <= 1 and Clb2 = 2 and Net1 = 0 and Cdc14 >= 1 or Cln3 = 1 and Bck2 >= 1 and Cln2 = 0 and Swi5 = 1 and Sic1 = 0 and Cdc6 = 0 and Clb5 <= 1 and Clb2 = 2 and Net1 >= 1 and Net1 <= 2 and Cdc14 >= 2 or Cln3 = 1 and Bck2 >= 1 and Cln2 = 0 and Swi5 = 1 and Sic1 = 0 and Cdc6 = 0 and Clb5 <= 1 and Clb2 = 3 and Net1 <= 2 and Cdc14 = 3 or Cln3 = 1 and Bck2 >= 1 and Cln2 = 0 and Swi5 = 1 and Sic1 = 0 and Cdc6 = 0 and Clb5 >= 2 and Clb2 <= 2 and Net1 = 0 and Cdc14 >= 1 or Cln3 = 1 and Bck2 >= 1 and Cln2 = 0 and Swi5 = 1 and Sic1 = 0 and Cdc6 = 0 and Clb5 >= 2 and Clb2 <= 2 and Net1 >= 1 and Net1 <= 2 and Cdc14 >= 2 or Cln3 = 1 and Bck2 >= 1 and Cln2 = 0 and Swi5 = 1 and Sic1 = 0 and Cdc6 = 0 and Clb5 >= 2 and Clb2 = 3 and Net1 <= 2 and Cdc14 = 3 or Cln3 = 1 and Bck2 >= 1 and Cln2 = 0 and Swi5 = 1 and Sic1 = 0 and Cdc6 = 1 and Clb5 <= 1 or Cln3 = 1 and Bck2 >= 1 and Cln2 = 0 and Swi5 = 1 and Sic1 = 0 and Cdc6 = 1 and Clb5 >= 2 and Net1 = 0 and Cdc14 >= 1 or Cln3 = 1 and Bck2 >= 1 and Cln2 = 0 and Swi5 = 1 and Sic1 = 0 and Cdc6 = 1 and Clb5 >= 2 and Net1 >= 1 and Net1 <= 2 and Cdc14 >= 2 or Cln3 = 1 and Bck2 >= 1 and Cln2 = 0 and Swi5 = 1 and Sic1 = 1 and Clb5 <= 2 or Cln3 = 1 and Bck2 >= 1 and Cln2 = 0 and Swi5 = 1 and Sic1 = 1 and Clb5 = 3 and Clb2 <= 2 or Cln3 = 1 and Bck2 >= 1 and Cln2 = 0 and Swi5 = 1 and Sic1 = 1 and Clb5 = 3 and Clb2 = 3 and Net1 = 0 and Cdc14 >= 1 or Cln3 = 1 and Bck2 >= 1 and Cln2 = 0 and Swi5 = 1 and Sic1 = 1 and Clb5 = 3 and Clb2 = 3 and Net1 >= 1 and Net1 <= 2 and Cdc14 >= 2 or Cln3 = 1 and Bck2 >= 1 and Cln2 = 1 and Swi5 = 0 and Clb5 <= 1 and Net1 <= 2 and Cdc14 = 3 or Cln3 = 1 and Bck2 >= 1 and Cln2 = 1 and Swi5 = 0 and Clb5 >= 2 and Clb2 <= 1 and Net1 <= 2 and Cdc14 = 3 or Cln3 = 1 and Bck2 >= 1 and Cln2 = 1 and Swi5 = 1 and Sic1 = 0 and Cdc6 = 0 and Clb5 <= 1 and Clb2 <= 1 or Cln3 = 1 and Bck2 >= 1 and Cln2 = 1 and Swi5 = 1 and Sic1 = 0 and Cdc6 = 0 and Clb5 <= 1 and Clb2 = 2 and Net1 = 0 and Cdc14 >= 1 or Cln3 = 1 and Bck2 >= 1 and Cln2 = 1 and Swi5 = 1 and Sic1 = 0 and Cdc6 = 0 and Clb5 <= 1 and Clb2 = 2 and Net1 >= 1 and Net1 <= 2 and Cdc14 >= 2 or Cln3 = 1 and Bck2 >= 1 and Cln2 = 1 and Swi5 = 1 and Sic1 = 0 and Cdc6 = 0 and Clb5 <= 1 and Clb2 = 3 and Net1 <= 2 and Cdc14 = 3 or Cln3 = 1 and Bck2 >= 1 and Cln2 = 1 and Swi5 = 1 and Sic1 = 0 and Cdc6 = 0 and Clb5 >= 2 and Clb2 <= 1 and Net1 = 0 and Cdc14 >= 1 or Cln3 = 1 and Bck2 >= 1 and Cln2 = 1 and Swi5 = 1 and Sic1 = 0 and Cdc6 = 0 and Clb5 >= 2 and Clb2 <= 1 and Net1 >= 1 and Net1 <= 2 and Cdc14 >= 2 or Cln3 = 1 and Bck2 >= 1 and Cln2 = 1 and Swi5 = 1 and Sic1 = 0 and Cdc6 = 1 and Clb5 <= 1 and Clb2 <= 2 or Cln3 = 1 and Bck2 >= 1 and Cln2 = 1 and Swi5 = 1 and Sic1 = 0 and Cdc6 = 1 and Clb5 <= 1 and Clb2 = 3 and Net1 = 0 and Cdc14 >= 1 or Cln3 = 1 and Bck2 >= 1 and Cln2 = 1 and Swi5 = 1 and Sic1 = 0 and Cdc6 = 1 and Clb5 <= 1 and Clb2 = 3 and Net1 >= 1 and Net1 <= 2 and Cdc14 >= 2 or Cln3 = 1 and Bck2 >= 1 and Cln2 = 1 and Swi5 = 1 and Sic1 = 0 and Cdc6 = 1 and Clb5 >= 2 and Net1 = 0 and Cdc14 >= 1 or Cln3 = 1 and Bck2 >= 1 and Cln2 = 1 and Swi5 = 1 and Sic1 = 0 and Cdc6 = 1 and Clb5 >= 2 and Net1 >= 1 and Net1 <= 2 and Cdc14 >= 2 or Cln3 = 1 and Bck2 >= 1 and Cln2 = 1 and Swi5 = 1 and Sic1 = 1 and Clb5 <= 1 and Clb2 <= 2 or Cln3 = 1 and Bck2 >= 1 and Cln2 = 1 and Swi5 = 1 and Sic1 = 1 and Clb5 <= 1 and Clb2 = 3 and Net1 = 0 and Cdc14 >= 1 or Cln3 = 1 and Bck2 >= 1 and Cln2 = 1 and Swi5 = 1 and Sic1 = 1 and Clb5 <= 1 and Clb2 = 3 and Net1 >= 1 and Net1 <= 2 and Cdc14 >= 2 or Cln3 = 1 and Bck2 >= 1 and Cln2 = 1 and Swi5 = 1 and Sic1 = 1 and Clb5 = 2 and Clb2 <= 1 or Cln3 = 1 and Bck2 >= 1 and Cln2 = 1 and Swi5 = 1 and Sic1 = 1 and Clb5 = 2 and Clb2 >= 2 and Net1 = 0 and Cdc14 >= 1 or Cln3 = 1 and Bck2 >= 1 and Cln2 = 1 and Swi5 = 1 and Sic1 = 1 and Clb5 = 2 and Clb2 >= 2 and Net1 >= 1 and Net1 <= 2 and Cdc14 >= 2 or Cln3 = 1 and Bck2 >= 1 and Cln2 = 1 and Swi5 = 1 and Sic1 = 1 and Clb5 = 3 and Net1 = 0 and Cdc14 >= 1 or Cln3 = 1 and Bck2 >= 1 and Cln2 = 1 and Swi5 = 1 and Sic1 = 1 and Clb5 = 3 and Net1 >= 1 and Net1 <= 2 and Cdc14 >= 2; otherwise 0
   inputs: Cln3 (inhibits), Bck2 (inhibits), Cln2 (inhibits), Swi5 (activates), Sic1 (activates), Cdc6 (activates), Clb5 (inhibits), Clb2 (inhibits), Net1 (inhibits), Cdc14 (activates)
- Clb5: level 1 if MBF_SBF = 1 and Cdc20 >= 2 and MASS >= 1; level 2 if MBF_SBF = 1 and Cdc20 <= 1 and MASS >= 1; otherwise 0
   inputs: MBF_SBF (activates), Cdc20 (inhibits), MASS (activates)
- Mpk1: level 1 if BUD = 0; otherwise 0
   inputs: BUD (inhibits)
- Mih1: level 1 if Sic1 = 0 and Cdc6 = 0 and Mpk1 = 0 and Clb2 = 0 or Sic1 = 0 and Cdc6 = 0 and Mpk1 = 1 and Clb2 >= 1 or Sic1 = 0 and Cdc6 = 1 and Mpk1 = 0 or Sic1 = 1 and Mpk1 = 0; level 2 if Sic1 = 0 and Cdc6 = 0 and Mpk1 = 0 and Clb2 >= 1; otherwise 0
   inputs: Sic1 (inhibits), Cdc6 (inhibits), Mpk1 (inhibits), Clb2 (activates)
- Hsl1: level 1 if BUD = 1; otherwise 0
   inputs: BUD (activates)
- Swe1: level 1 if MBF_SBF = 1 and Sic1 = 0 and Cdc6 = 0 and Hsl1 = 0 and Clb2 >= 2 or MBF_SBF = 1 and Sic1 = 0 and Cdc6 = 0 and Hsl1 = 1 and Clb2 <= 1 or MBF_SBF = 1 and Sic1 = 0 and Cdc6 = 1 and Hsl1 = 1 or MBF_SBF = 1 and Sic1 = 1 and Hsl1 = 1; level 2 if MBF_SBF = 1 and Sic1 = 0 and Cdc6 = 0 and Hsl1 = 0 and Clb2 <= 1; otherwise 0
   inputs: MBF_SBF (activates), Sic1 (dual effect), Cdc6 (dual effect), Hsl1 (dual effect), Clb2 (inhibits)
- Clb2: level 1 if Mih1 = 0 and Swe1 = 1 and Mcm1 = 0 and Cdc20 <= 1 and Cdh1 = 0 and MASS = 1 or Mih1 = 0 and Swe1 = 1 and Mcm1 = 1 and Cdc20 <= 1 and Cdh1 = 0 and MASS = 1 or Mih1 = 0 and Swe1 = 1 and Mcm1 = 1 and Cdc20 = 2 and Cdh1 = 0 and MASS = 1 or Mih1 = 0 and Swe1 = 2 and Mcm1 = 0 and Cdc20 <= 1 and Cdh1 = 0 and MASS >= 1 or Mih1 = 0 and Swe1 = 2 and Mcm1 = 1 and Cdc20 <= 2 and Cdh1 = 0 and MASS >= 1 or Mih1 = 1 and Swe1 >= 1 and Mcm1 = 0 and Cdc20 <= 1 and Cdh1 = 0 and MASS = 1 or Mih1 = 1 and Swe1 >= 1 and Mcm1 = 1 and Cdc20 <= 1 and Cdh1 = 0 and MASS = 1 or Mih1 = 1 and Swe1 >= 1 and Mcm1 = 1 and Cdc20 = 2 and Cdh1 = 0 and MASS = 1; level 2 if Mih1 = 0 and Swe1 = 0 and Mcm1 = 0 and Cdc20 <= 1 and Cdh1 = 0 and MASS >= 1 or Mih1 = 0 and Swe1 = 0 and Mcm1 = 1 and Cdc20 = 2 and Cdh1 = 0 and MASS >= 1 or Mih1 = 0 and Swe1 = 1 and Mcm1 = 0 and Cdc20 <= 1 and Cdh1 = 0 and MASS = 2 or Mih1 = 0 and Swe1 = 1 and Mcm1 = 1 and Cdc20 = 2 and Cdh1 = 0 and MASS = 2 or Mih1 = 1 and Swe1 = 0 and Mcm1 = 0 and Cdc20 <= 1 and Cdh1 = 0 and MASS >= 1 or Mih1 = 1 and Swe1 = 0 and Mcm1 = 1 and Cdc20 = 2 and Cdh1 = 0 and MASS >= 1 or Mih1 = 1 and Swe1 >= 1 and Mcm1 = 0 and Cdc20 <= 1 and Cdh1 = 0 and MASS = 2 or Mih1 = 1 and Swe1 >= 1 and Mcm1 = 1 and Cdc20 = 2 and Cdh1 = 0 and MASS = 2 or Mih1 = 2 and Mcm1 = 0 and Cdc20 <= 1 and Cdh1 = 0 and MASS >= 1 or Mih1 = 2 and Mcm1 = 1 and Cdc20 = 2 and Cdh1 = 0 and MASS >= 1; level 3 if Mih1 = 0 and Swe1 = 0 and Mcm1 = 1 and Cdc20 <= 1 and Cdh1 = 0 and MASS >= 1 or Mih1 = 0 and Swe1 = 1 and Mcm1 = 1 and Cdc20 <= 1 and Cdh1 = 0 and MASS = 2 or Mih1 = 1 and Swe1 = 0 and Mcm1 = 1 and Cdc20 <= 1 and Cdh1 = 0 and MASS >= 1 or Mih1 = 1 and Swe1 >= 1 and Mcm1 = 1 and Cdc20 <= 1 and Cdh1 = 0 and MASS = 2 or Mih1 = 2 and Mcm1 = 1 and Cdc20 <= 1 and Cdh1 = 0 and MASS >= 1; otherwise 0
   inputs: Mih1 (activates), Swe1 (inhibits), Mcm1 (activates), Cdc20 (inhibits), Cdh1 (inhibits), MASS (activates)
- Mcm1: level 1 if Sic1 = 0 and Cdc6 = 0 and Clb2 >= 1; otherwise 0
   inputs: Sic1 (inhibits), Cdc6 (inhibits), Clb2 (activates)
- Mad2: level 1 if ORI = 1 and SPN = 0; otherwise 0
   inputs: ORI (activates), SPN (inhibits)
- Cdc20: level 1 if Sic1 = 0 and Cdc6 = 0 and Clb2 <= 1 and Mcm1 = 1 and Mad2 = 0 or Sic1 = 0 and Cdc6 = 1 and Mcm1 = 1 and Mad2 = 0 or Sic1 = 1 and Mcm1 = 1 and Mad2 = 0; level 2 if Sic1 = 0 and Cdc6 = 0 and Clb2 >= 2 and Mcm1 = 1 and Mad2 = 0; otherwise 0
   inputs: Sic1 (inhibits), Cdc6 (inhibits), Clb2 (activates), Mcm1 (activates), Mad2 (inhibits)
- Cdc5Polo: level 1 if Sic1 = 0 and Cdc6 = 0 and Clb2 >= 2 and Cdh1 = 0; otherwise 0
   inputs: Sic1 (inhibits), Cdc6 (inhibits), Clb2 (activates), Cdh1 (inhibits)
- PP2ACdc55: level 1 if SecurinPds1 = 0 and SeparaseEsp1 >= 1 or SecurinPds1 = 1 and SeparaseEsp1 = 2; level 2 if SecurinPds1 = 0 and SeparaseEsp1 = 0 or SecurinPds1 = 1 and SeparaseEsp1 <= 1; otherwise 0
   inputs: SecurinPds1 (activates), SeparaseEsp1 (inhibits)
- Bub2_Bfa1: level 1 if Cdc5Polo = 0 and ORI = 1 or Cdc5Polo = 1 and PP2ACdc55 <= 1 and ORI = 1 and SPN = 0 or Cdc5Polo = 1 and PP2ACdc55 = 2 and ORI = 1; otherwise 0
   inputs: Cdc5Polo (inhibits), PP2ACdc55 (activates), ORI (activates), SPN (inhibits)
- Lte1: level 1 if Sic1 = 0 and Cdc6 = 0 and Clb2 <= 1 and SPN = 1 or Sic1 = 0 and Cdc6 = 0 and Clb2 >= 2 or Sic1 = 0 and Cdc6 = 1 and SPN = 1 or Sic1 = 1 and SPN = 1; otherwise 0
   inputs: Sic1 (inhibits), Cdc6 (inhibits), Clb2 (activates), SPN (activates)
- Tem1: level 1 if Lte1 = 1; otherwise 0
   inputs: Lte1 (activates)
- Cdc15: level 1 if Sic1 = 0 and Cdc6 = 0 and Clb2 <= 2 or Sic1 = 0 and Cdc6 = 0 and Clb2 = 3 and Net1 = 0 and Cdc14 >= 1 or Sic1 = 0 and Cdc6 = 1 or Sic1 = 1; otherwise 0
   inputs: Sic1 (activates), Cdc6 (activates), Clb2 (inhibits), Net1 (inhibits), Cdc14 (activates)
- Net1: level 1 if Sic1 = 0 and Cdc6 = 0 and Clb2 <= 1 and PP2ACdc55 = 0 and Bub2_Bfa1 = 0 and Tem1 = 0 and Cdc15 <= 1 and Net1 >= 1 and Cdc14 >= 1 or Sic1 = 0 and Cdc6 = 0 and Clb2 <= 1 and PP2ACdc55 = 0 and Bub2_Bfa1 = 0 and Tem1 = 1 and Cdc15 = 0 and Net1 >= 1 and Cdc14 >= 1 or Sic1 = 0 and Cdc6 = 0 and Clb2 <= 1 and PP2ACdc55 = 0 and Bub2_Bfa1 = 1 and Net1 >= 1 and Cdc14 >= 1 or Sic1 = 0 and Cdc6 = 0 and Clb2 = 2 and PP2ACdc55 = 1 and Bub2_Bfa1 = 0 and Tem1 = 0 and Cdc15 <= 1 or Sic1 = 0 and Cdc6 = 0 and Clb2 = 2 and PP2ACdc55 = 1 and Bub2_Bfa1 = 0 and Tem1 = 1 and Cdc15 = 0 or Sic1 = 0 and Cdc6 = 0 and Clb2 = 2 and PP2ACdc55 = 1 and Bub2_Bfa1 = 1 or Sic1 = 0 and Cdc6 = 1 and PP2ACdc55 = 0 and Bub2_Bfa1 = 0 and Tem1 = 0 and Cdc15 <= 1 and Net1 >= 1 and Cdc14 >= 1 or Sic1 = 0 and Cdc6 = 1 and PP2ACdc55 = 0 and Bub2_Bfa1 = 0 and Tem1 = 1 and Cdc15 = 0 and Net1 >= 1 and Cdc14 >= 1 or Sic1 = 0 and Cdc6 = 1 and PP2ACdc55 = 0 and Bub2_Bfa1 = 1 and Net1 >= 1 and Cdc14 >= 1 or Sic1 = 1 and PP2ACdc55 = 0 and Bub2_Bfa1 = 0 and Tem1 = 0 and Cdc15 <= 1 and Net1 >= 1 and Cdc14 >= 1 or Sic1 = 1 and PP2ACdc55 = 0 and Bub2_Bfa1 = 0 and Tem1 = 1 and Cdc15 = 0 and Net1 >= 1 and Cdc14 >= 1 or Sic1 = 1 and PP2ACdc55 = 0 and Bub2_Bfa1 = 1 and Net1 >= 1 and Cdc14 >= 1; level 2 if Sic1 = 0 and Cdc6 = 0 and Clb2 <= 1 and PP2ACdc55 = 0 and Bub2_Bfa1 = 0 and Tem1 = 0 and Cdc15 <= 1 and Net1 = 0 and Cdc14 >= 1 or Sic1 = 0 and Cdc6 = 0 and Clb2 <= 1 and PP2ACdc55 = 0 and Bub2_Bfa1 = 0 and Tem1 = 1 and Cdc15 = 0 and Net1 = 0 and Cdc14 >= 1 or Sic1 = 0 and Cdc6 = 0 and Clb2 <= 1 and PP2ACdc55 = 0 and Bub2_Bfa1 = 1 and Net1 = 0 and Cdc14 >= 1 or Sic1 = 0 and Cdc6 = 0 and Clb2 <= 1 and PP2ACdc55 >= 1 and Bub2_Bfa1 = 0 and Tem1 = 0 and Cdc15 <= 1 or Sic1 = 0 and Cdc6 = 0 and Clb2 <= 1 and PP2ACdc55 >= 1 and Bub2_Bfa1 = 0 and Tem1 = 1 and Cdc15 = 0 or Sic1 = 0 and Cdc6 = 0 and Clb2 <= 1 and PP2ACdc55 >= 1 and Bub2_Bfa1 = 1 or Sic1 = 0 and Cdc6 = 0 and Clb2 = 2 and PP2ACdc55 = 2 and Bub2_Bfa1 = 0 and Tem1 = 0 and Cdc15 <= 1 or Sic1 = 0 and Cdc6 = 0 and Clb2 = 2 and PP2ACdc55 = 2 and Bub2_Bfa1 = 0 and Tem1 = 1 and Cdc15 = 0 or Sic1 = 0 and Cdc6 = 0 and Clb2 = 2 and PP2ACdc55 = 2 and Bub2_Bfa1 = 1 or Sic1 = 0 and Cdc6 = 0 and Clb2 = 3 and PP2ACdc55 = 2 and Bub2_Bfa1 = 0 and Tem1 = 0 and Cdc15 <= 1 or Sic1 = 0 and Cdc6 = 0 and Clb2 = 3 and PP2ACdc55 = 2 and Bub2_Bfa1 = 0 and Tem1 = 1 and Cdc15 = 0 or Sic1 = 0 and Cdc6 = 0 and Clb2 = 3 and PP2ACdc55 = 2 and Bub2_Bfa1 = 1 or Sic1 = 0 and Cdc6 = 1 and PP2ACdc55 = 0 and Bub2_Bfa1 = 0 and Tem1 = 0 and Cdc15 <= 1 and Net1 = 0 and Cdc14 >= 1 or Sic1 = 0 and Cdc6 = 1 and PP2ACdc55 = 0 and Bub2_Bfa1 = 0 and Tem1 = 1 and Cdc15 = 0 and Net1 = 0 and Cdc14 >= 1 or Sic1 = 0 and Cdc6 = 1 and PP2ACdc55 = 0 and Bub2_Bfa1 = 1 and Net1 = 0 and Cdc14 >= 1 or Sic1 = 0 and Cdc6 = 1 and PP2ACdc55 >= 1 and Bub2_Bfa1 = 0 and Tem1 = 0 and Cdc15 <= 1 or Sic1 = 0 and Cdc6 = 1 and PP2ACdc55 >= 1 and Bub2_Bfa1 = 0 and Tem1 = 1 and Cdc15 = 0 or Sic1 = 0 and Cdc6 = 1 and PP2ACdc55 >= 1 and Bub2_Bfa1 = 1 or Sic1 = 1 and PP2ACdc55 = 0 and Bub2_Bfa1 = 0 and Tem1 = 0 and Cdc15 <= 1 and Net1 = 0 and Cdc14 >= 1 or Sic1 = 1 and PP2ACdc55 = 0 and Bub2_Bfa1 = 0 and Tem1 = 1 and Cdc15 = 0 and Net1 = 0 and Cdc14 >= 1 or Sic1 = 1 and PP2ACdc55 = 0 and Bub2_Bfa1 = 1 and Net1 = 0 and Cdc14 >= 1 or Sic1 = 1 and PP2ACdc55 >= 1 and Bub2_Bfa1 = 0 and Tem1 = 0 and Cdc15 <= 1 or Sic1 = 1 and PP2ACdc55 >= 1 and Bub2_Bfa1 = 0 and Tem1 = 1 and Cdc15 = 0 or Sic1 = 1 and PP2ACdc55 >= 1 and Bub2_Bfa1 = 1; otherwise 0
   inputs: Sic1 (activates), Cdc6 (activates), Clb2 (inhibits), PP2ACdc55 (activates), Bub2_Bfa1 (activates), Tem1 (inhibits), Cdc15 (inhibits), Net1 (inhibits), Cdc14 (activates)
- Cdc14: otherwise 1
- Cdh1: level 1 if Cln3 = 0 and Sic1 = 0 and Cdc6 = 0 and Clb5 <= 1 and Clb2 <= 1 or Cln3 = 0 and Sic1 = 0 and Cdc6 = 0 and Clb5 <= 1 and Clb2 >= 2 and Net1 = 0 and Cdc14 >= 1 or Cln3 = 0 and Sic1 = 0 and Cdc6 = 0 and Clb5 <= 1 and Clb2 >= 2 and Net1 >= 1 and Net1 <= 2 and Cdc14 >= 2 or Cln3 = 0 and Sic1 = 0 and Cdc6 = 0 and Clb5 >= 2 and Net1 = 0 and Cdc14 >= 1 or Cln3 = 0 and Sic1 = 0 and Cdc6 = 0 and Clb5 >= 2 and Net1 >= 1 and Net1 <= 2 and Cdc14 >= 2 or Cln3 = 0 and Sic1 = 0 and Cdc6 = 1 and Clb5 <= 1 or Cln3 = 0 and Sic1 = 0 and Cdc6 = 1 and Clb5 >= 2 and Net1 = 0 and Cdc14 >= 1 or Cln3 = 0 and Sic1 = 0 and Cdc6 = 1 and Clb5 >= 2 and Net1 >= 1 and Net1 <= 2 and Cdc14 >= 2 or Cln3 = 0 and Sic1 = 1 or Cln3 = 1 and Cln2 = 0 and Sic1 = 0 and Cdc6 = 0 and Clb5 <= 1 and Clb2 <= 1 or Cln3 = 1 and Cln2 = 0 and Sic1 = 0 and Cdc6 = 0 and Clb5 <= 1 and Clb2 >= 2 and Net1 = 0 and Cdc14 >= 1 or Cln3 = 1 and Cln2 = 0 and Sic1 = 0 and Cdc6 = 0 and Clb5 <= 1 and Clb2 >= 2 and Net1 >= 1 and Net1 <= 2 and Cdc14 >= 2 or Cln3 = 1 and Cln2 = 0 and Sic1 = 0 and Cdc6 = 0 and Clb5 >= 2 and Clb2 <= 1 and Net1 = 0 and Cdc14 >= 1 or Cln3 = 1 and Cln2 = 0 and Sic1 = 0 and Cdc6 = 0 and Clb5 >= 2 and Clb2 <= 1 and Net1 >= 1 and Net1 <= 2 and Cdc14 >= 2 or Cln3 = 1 and Cln2 = 0 and Sic1 = 0 and Cdc6 = 0 and Clb5 >= 2 and Clb2 >= 2 and Net1 <= 2 and Cdc14 = 3 or Cln3 = 1 and Cln2 = 0 and Sic1 = 0 and Cdc6 = 1 and Clb5 <= 1 or Cln3 = 1 and Cln2 = 0 and Sic1 = 0 and Cdc6 = 1 and Clb5 >= 2 and Net1 = 0 and Cdc14 >= 1 or Cln3 = 1 and Cln2 = 0 and Sic1 = 0 and Cdc6 = 1 and Clb5 >= 2 and Net1 >= 1 and Net1 <= 2 and Cdc14 >= 2 or Cln3 = 1 and Cln2 = 0 and Sic1 = 1 or Cln3 = 1 and Cln2 = 1 and Sic1 = 0 and Cdc6 = 0 and Clb5 <= 1 and Clb2 <= 2 and Net1 = 0 and Cdc14 >= 1 or Cln3 = 1 and Cln2 = 1 and Sic1 = 0 and Cdc6 = 0 and Clb5 <= 1 and Clb2 <= 2 and Net1 >= 1 and Net1 <= 2 and Cdc14 >= 2 or Cln3 = 1 and Cln2 = 1 and Sic1 = 0 and Cdc6 = 0 and Clb5 >= 2 and Clb2 <= 1 and Net1 <= 2 and Cdc14 = 3 or Cln3 = 1 and Cln2 = 1 and Sic1 = 0 and Cdc6 = 1 and Clb5 <= 1 and Net1 = 0 and Cdc14 >= 1 or Cln3 = 1 and Cln2 = 1 and Sic1 = 0 and Cdc6 = 1 and Clb5 <= 1 and Net1 >= 1 and Net1 <= 2 and Cdc14 >= 2 or Cln3 = 1 and Cln2 = 1 and Sic1 = 0 and Cdc6 = 1 and Clb5 >= 2 and Net1 <= 2 and Cdc14 = 3 or Cln3 = 1 and Cln2 = 1 and Sic1 = 1 and Net1 = 0 and Cdc14 >= 1 or Cln3 = 1 and Cln2 = 1 and Sic1 = 1 and Net1 >= 1 and Net1 <= 2 and Cdc14 >= 2; otherwise 0
   inputs: Cln3 (inhibits), Cln2 (inhibits), Sic1 (activates), Cdc6 (activates), Clb5 (inhibits), Clb2 (inhibits), Net1 (inhibits), Cdc14 (activates)
- BUD: level 1 if Cln2 = 0 and Sic1 = 0 and Clb5 >= 2 and CYTOKINESIS <= 1 or Cln2 = 1 and CYTOKINESIS <= 1; otherwise 0
   inputs: Cln2 (activates), Sic1 (inhibits), Clb5 (activates), CYTOKINESIS (inhibits)
- ORI: level 1 if Sic1 = 0 and Cdc6 = 0 and Clb5 = 0 and Clb2 = 1 and ORI = 1 or Sic1 = 0 and Cdc6 = 0 and Clb5 = 0 and Clb2 >= 2 or Sic1 = 0 and Cdc6 = 0 and Clb5 >= 1 or Sic1 = 0 and Cdc6 = 1 and Clb5 = 0 and Clb2 = 3 and ORI = 1 or Sic1 = 0 and Cdc6 = 1 and Clb5 >= 1 or Sic1 = 1 and Clb5 <= 2 and Clb2 = 3 and ORI = 1 or Sic1 = 1 and Clb5 = 3 and ORI = 1; otherwise 0
   inputs: Sic1 (inhibits), Cdc6 (inhibits), Clb5 (activates), Clb2 (activates), ORI (activates)
- SPN: level 1 if Sic1 = 0 and Cdc6 = 0 and Clb2 >= 2 and CYTOKINESIS <= 1; otherwise 0
   inputs: Sic1 (inhibits), Cdc6 (inhibits), Clb2 (activates), CYTOKINESIS (inhibits)
- SecurinPds1: level 1 if MBF_SBF = 0 and Mcm1 = 1 and Cdc20 = 0 and Cdh1 = 0 or MBF_SBF = 1 and Mcm1 = 0 and Cdc20 = 0 and Cdh1 = 0 or MBF_SBF = 1 and Mcm1 = 1 and Cdc20 = 0; otherwise 0
   inputs: MBF_SBF (activates), Mcm1 (activates), Cdc20 (inhibits), Cdh1 (inhibits)
- SeparaseEsp1: otherwise 1
- MASS: level 2 if CYTOKINESIS <= 1; otherwise 0
   inputs: CYTOKINESIS (inhibits)
- CYTOKINESIS: level 1 if Sic1 = 0 and Cdc6 = 0 and Clb2 >= 2 and MASS >= 1; level 2 if Sic1 = 0 and Cdc6 = 0 and Clb2 = 1 and MASS >= 1 and CYTOKINESIS >= 1 or Sic1 = 0 and Cdc6 = 1 and Clb2 >= 1 and MASS >= 1 and CYTOKINESIS >= 1 or Sic1 = 1 and Clb2 >= 1 and MASS >= 1 and CYTOKINESIS >= 1; otherwise 0
   inputs: Sic1 (dual effect), Cdc6 (dual effect), Clb2 (dual effect), MASS (activates), CYTOKINESIS (activates)